Pathway figure: Identification of Immune Candidate Genes in Post-Sepsis Syndrome: Linking Innate Immunity to Long-Term Autoimmune Responses
Paper: Identification of Immune Candidate Genes in Post-Sepsis Syndrome: Linking Innate Immunity to Long-Term Autoimmune Responses. Yuying Zhou, et al. J Innate Immun. 2025;17(1). PMC12503608, F8
Possible Homo sapiens genes, matched automatically to the figure's text: HLA-DRA, CD4, C1QA, CYBB, APOE, CCL5
Possible Mus musculus genes, matched automatically to the figure's text: Cd4, C1qa, Cybb, Apoe, Ccl5

Caption: A visual overview of essential immune genes and pathways during the recovery phase of sepsis
